SYNM (Homo sapiens): relations recorded in Comparative Toxicogenomics Database
Pathway Commons computed the links between genes from records about chemicals. Many just mean that two genes share a chemical or a treatment in the cited papers.

SYNM has its expression controlled by INS [PMID 28628672]; NOG [PMID 27188386].
SYNM has its state changed by AQP7 [PMID 11972053, 32406909]; AQP9 [PMID 11972053, 19341753, 32406909]; AS3MT [PMID 28537708, 32406909]; CTSL [PMID 23968587, 32406909]; GSTO1 [PMID 16930657, 32406909]; PNP [PMID 12928150, 19248796, 32406909]; SLCO1B1 [PMID 16479312, 32406909].
SYNM is affected by 17beta-estradiol [PMID 31614463]; 3-isobutyl-1-methyl-7H-xanthine [PMID 28628672]; 4,4'-sulfonyldiphenol [PMID 28628672]; Arsenic [PMID 25304211]; Bisphenol B [PMID 34186270]; CGP 52608 [PMID 28238834]; Copper [PMID 20971185]; FR900359 [PMID 37730182]; Lactic Acid [PMID 30851411]; N(alpha)-methyl-L-tryptophan [PMID 31054353]; acrolein [PMID 32699268]; acrylamide [PMID 32763439]; aflatoxin B1 [PMID 30157460]; all-trans-retinoic acid [PMID 23724009, 37278767]; alpha-pinene [PMID 32699268]; arsenite(3-) [PMID 32406909]; belinostat [PMID 27188386]; benzo[a]pyrene [PMID 19770486, 20106945, 21632981, 22228805, 27901495, 30157460]; bisphenol A [PMID 18180321, 27685785, 31715268, 32365465, 34186270]; bisphenol F [PMID 34186270]; cadmium atom [PMID 35301059]; calcitriol [PMID 26485663]; carbamazepine [PMID 25979313]; cisplatin [PMID 25270620, 27392435]; cyclosporin A [PMID 25562108].
SYNM is affected by dexamethasone [PMID 28628672]; diallyl trisulfide [PMID 34995734]; dicrotophos [PMID 28302478]; dorsomorphin [PMID 27188386]; entinostat [PMID 26272509, 27188386]; indometacin [PMID 28628672]; ivermectin [PMID 32959892]; lead(0) [PMID 28903495]; methylmercury chloride [PMID 28001369]; nickel atom [PMID 25583101]; ozone [PMID 32699268]; paracetamol [PMID 21420995, 22230336, 33387578]; phenylmercury acetate [PMID 26272509, 27188386]; potassium chromate [PMID 22714537]; silicon dioxide [PMID 25895662]; sodium arsenite [PMID 28595984, 29301061, 34032870]; temozolomide [PMID 31758290]; trichostatin A [PMID 24935251]; triclosan [PMID 30510588]; urethane [PMID 28818685]; valproic acid [PMID 23179753, 24383497, 24935251, 25064622, 25979313, 28001369 and 1 more]; volatile organic compound [PMID 32699268].
SYNM is in a complex with G3BP1; RORA.